Reaction: Phosphonoformyl-CMP + 3-Phospho-D-glycerate <=> 1-Carboxyvinyl carboxyphosphonate + CMP + Orthophosphate
KEGG reaction R08887

Equation:
Phosphonoformyl-CMP + 3-Phospho-D-glycerate <=> 1-Carboxyvinyl carboxyphosphonate + CMP + Orthophosphate

Compounds:
  Orthophosphate (C00009, H3PO4)
  CMP (C00055, C9H14N3O8P)
  3-Phospho-D-glycerate (C00197, C3H7O7P)
  1-Carboxyvinyl carboxyphosphonate (C06367, C4H5O7P)
  Phosphonoformyl-CMP (C17945, C10H15N3O12P2)

Substrate-product pairs:
  CMP / Phosphonoformyl-CMP (RC00002)
  1-Carboxyvinyl carboxyphosphonate / Phosphonoformyl-CMP (RC02974)

Pathways:
  Phosphonate and phosphinate metabolism (map00440)
  Biosynthesis of secondary metabolites (map01110)

Comment:
  multi-step reaction
